A drug

## Efficacy
Anticoagulant, Antihyperlipidemic, Platelet aggregation inhibitor

This drug is Policosanol.
KEGG drug D08398
Also called: Ateromixol (TN); PPG (TN)

## Classification
Anatomical Therapeutic Chemical (ATC) classification > C CARDIOVASCULAR SYSTEM > C10 LIPID MODIFYING AGENTS > C10A LIPID MODIFYING AGENTS, PLAIN > C10AX Other lipid modifying agents > C10AX08 Policosanol

## Comment
ATC code: C10AX08

## Cross-references
CAS: 142583-61-7
PubChem: 96025084
